Reaction: NADP+ + GDP-D-rhamnose <-> H+ + NADPH + GDP-4-dehydro-D-rhamnose (SABIO-RK)
Pathways: Amino sugar and nucleotide sugar metabolism; Biosynthesis of nucleotide sugars; Fructose and mannose metabolism; Metabolic pathways; O-Antigen nucleotide sugar biosynthesis
KEGG Reaction: R03399